Reaction: Retinal <=> all-trans-Dehydroretinal
KEGG reaction R02129

Equation
Retinal <=> all-trans-Dehydroretinal

Compounds
Retinal (C00376, C20H28O)
all-trans-Dehydroretinal (C05918, C20H26O)

Substrate-product pairs
Retinal / all-trans-Dehydroretinal (RC00248)

Comment
incomplete reaction
unclear reaction
